MNXR185413: formate dehydrogenase (cytochrome c-553)

Reaction: CO2 + H(+) + 2 Reduced-cytochromes-c553 = formate + 2 Oxidized-cytochromes-c553
Mass and charge balanced.
Compounds:
- CO2 (MNXM13; chebi:16526), CO2, charge 0, SMILES O=C=O
- H(+) (MNXM1; mnx:PROTON), H, charge 1, SMILES [H+]
- Reduced-cytochromes-c553 (MNXM731965; seedM:cpd28081), C34H32FeN4O4S2*2, charge -2, SMILES [*]SC(C)C1=C(C)C2=CC3=C(C(C)S[*])C(C)=C4C=C5C(C)=C(CCC(=O)[O-])C6=[N+]5[Fe-2]5(N2C1=CC1=C(C)C(CCC(=O)[O-])=C([CH+]6)N15)N43
- formate (MNXM39; chebi:15740), CHO2, charge -1, SMILES [H]C(=O)[O-]
- Oxidized-cytochromes-c553 (MNXM731964; seedM:cpd27756), C34H32FeN4O4S2*2, charge -1, SMILES [*]SC(C)C1=C(C)C2=CC3=C(C(C)S[*])C(C)=C4C=C5C(C)=C(CCC(=O)[O-])C6=[N+]5[Fe-]5(N2C1=CC1=C(C)C(CCC(=O)[O-])=C([CH+]6)N15)N43
EC numbers: 1.17.2.3 (formate dehydrogenase (cytochrome c-553))

The same reaction in each source database:
- ModelSEED rxn43872: Formate + 2 Oxidized-cytochromes-c553 = CO2 + H+ + 2 Reduced-cytochromes-c553
